Pathway figure: Perforin-granzyme NK cells mediated apoptotic pathway
Paper: Interactions of multidomain pro-apoptotic and anti-apoptotic proteins in cancer cell death. Alexander Chota, et al. Oncotarget. 2021 Aug 3;12(16):1615-1626. PMC8351602, F2
Possible Mus musculus genes, matched automatically to the figure's text: Ds, Bid, Bax

Caption: Granzyme A activates the caspase-independent pathway and results in DNA damage and apoptosis. Granzyme B initiates the caspase-dependent pathway via Bax/Bak interactions with the mitochondria and releases cytochrome c. The discharge of cytochrome c from the mitochondrion leads to apoptosome formation with the aid from apoptotic activator protease factor 1 (Apaf-1) and pro caspase-9 which in the process gets activated and initiates the stimulation effector caspase-3 and induces apoptosis.
